ENTR1 (serologically defined colon cancer antigen 3)
Signalling relations curated in SPIKE. Organism: Homo sapiens.

- Upstream: MYC activates (+) ENTR1 by transcription regulation. MYC putative target genes [Zeller 2006, PMID 17093053]
- Interacts with: GIT1 (IP) [PMID 16169070]; CHD3 (IP) [PMID 16169070]; TCEAL9 (IP) [PMID 17353931]; VIM (IP) [PMID 16169070]